MNXR110583: catechol:oxygen 1,2-oxidoreductase

Reaction: 2 H(+) + (2E,4Z)-2-chloromuconate = 3-chlorocatechol + O2
Mass and charge balanced.
EC numbers: 1.13.11.-; 1.13.11.1 (catechol 1,2-dioxygenase); 1.13.11.M6

The same reaction in each source database:
- KEGG R06839 (catechol:oxygen 1,2-oxidoreductase): 3-Chlorocatechol + Oxygen <=> 2-Chloro-cis,cis-muconate
- MetaCyc RXN-9860: 3-chlorocatechol + dioxygen => 2 H+ + 2-chloro-cis,cis-muconate
- Rhea 48568: 3-chlorocatechol + O2 = (2E,4Z)-2-chloromuconate + 2 H(+)
- ModelSEED rxn04654 (catechol:oxygen 1,2-oxidoreductase; R06839): O2 + 3-Chlorocatechol = 2 H+ + 2-Chloro-cis,cis-muconate
